# The Legionella Major-Outer Membrane Protein (LM-OMP) Family (TC 1.B.57)

Transporter Classification Database family. Class 1: Channels/Pores; subclass 1.B: β-Barrel Porins. Superfamily: Outer Membrane Pore-forming Protein I (OMPP-I) Superfamily. 15 transport systems.

1.B.57.1.1  Legionella Major OMP (LM-OMP) of 297 aas. It is a voltage-dependent, anion-selective ion permeable porin.
Example: LM-OMP of Legionella pneumophila (Q5ZU34) [γ-Proteobacteria]
Substrates: molecule
Protein: Q5ZU34 - Major outer membrane protein - Legionella pneumophila subsp. pneumophila (strain Philadelphia 1 / ATCC 33152 / DSM 7513) - 1 TMS - Endoplasmic reticulum-Golgi intermediate compartment membrane / Single-pass type I membrane protein
PMIDs: 15448271
Pfam: PF05150

1.B.57.1.2  OMP of 404 aas
Example: OMP of Rhodopseudomonas palustris (Q21BQ4) [α-Proteobacteria]
Substrates: molecule
Protein: Q21BQ4 - Putative uncharacterized protein - Rhodopseudomonas palustris (strain BisB18) - Endoplasmic reticulum-Golgi intermediate compartment membrane / Single-pass type I membrane protein
Pfam: PF05150

1.B.57.1.3  OMP of 392 aas
Example: OMP of Pelobacter carbinolicus (Q3A8N9) [δ-Proteobacteria]
Substrates: molecule
Protein: Q3A8N9 - Putative uncharacterized protein - Pelobacter carbinolicus (strain DSM 2380 / Gra Bd 1) - 2 TMS - Endoplasmic reticulum-Golgi intermediate compartment membrane / Single-pass type I membrane protein
Pfam: PF05150

1.B.57.1.4  Putative porin of 397 aas
Example: PP of Pirellula staleyi (Pirella staleyi) [Planctomycetes]
Substrates: molecule
Protein: D2QX57 - Putative uncharacterized protein - Pirellula staleyi (strain ATCC 27377 / DSM 6068 / ICPB 4128) - 1 TMS

1.B.57.1.5  Uncharacterized protein of 557 aas
Example: UP of Oscillatoriales cyanobacterium [Cyanobacteria]
Protein: K8GL81 - Legionella pneumophila major outer membrane protein - Oscillatoriales cyanobacterium JSC-12 - 1 TMS

1.B.57.2.1  OMP of 413 of aas
Example: OMP of Gemmata obscuriglobus (ZP_02735776) [Planctomyocetes]
Substrates: molecule
Protein: ZP_02735776 - Hypothetical protein GobsU_28460 - Gemmata obscuriglobus - 1 TMS

1.B.57.2.2  OMP of 403 aas
Example: OMP Blastopirellula marina (A3ZSY5) [Planktomyocetes]
Substrates: molecule
Protein: A3ZSY5 - Putative uncharacterized protein - Blastopirellula marina DSM 3645 - 1 TMS - Endoplasmic reticulum-Golgi intermediate compartment membrane / Single-pass type I membrane protein

1.B.57.3.1  OMP of 430 aas
Example: OMP of Bradyrhizobium sp. BTAi1 (A5EHQ1) [α-Proteobacteria]
Substrates: molecule
Protein: A5EHQ1 - Putative uncharacterized protein - Bradyrhizobium sp. (strain BTAi1 / ATCC BAA-1182) - 1 TMS - Endoplasmic reticulum-Golgi intermediate compartment membrane / Single-pass type I membrane protein
PMIDs: 17540897
Pfam: PF07585

1.B.57.3.2  Putative porin of 302 aas
Example: Putative porin of Nitrobacter winogradskyi [Proteobacteria]
Substrates: molecule
Protein: Q3SQ15 - Putative uncharacterized protein - Nitrobacter winogradskyi (strain Nb-255 / ATCC 25391) - 1 TMS

1.B.57.4.1  Uncharacterized protein of 371 aas
Example: UP of Elusimicrobium minutum [Elusimicrobia]
Protein: B2KCA8 - Uncharacterized protein - Elusimicrobium minutum (strain Pei191) - 3 TMS

1.B.57.4.2  Uncharacterized protein of 323 aas
Example: UP of Alistipes putredinis [Bacteroidetes]
Protein: B0MXU0 - Uncharacterized protein - Alistipes putredinis DSM 17216 - 2 TMS

1.B.57.4.3  Uncharacterized protein of 327 aas
Example: UP of Odoribacter splanchnicus [Bacteroidetes]
Protein: F9Z6A9 - Uncharacterized protein - Odoribacter splanchnicus (strain ATCC 29572 / DSM 20712 / JCM 15291 / NCTC 10825 / 1651/6) - 1 TMS

1.B.57.4.4  Uncharacterized protein of 326 aas. This protein is homologous to 8 and 9 repeats in TC protein #s 9.B.133.1.1 and 9.B.133.1.2, respectively in TC Blast searches.
Example: UP of Alistipes shahii [Bacteroidetes]
Protein: D4IQU8 - Putative uncharacterized protein - Alistipes shahii WAL 8301

1.B.57.4.5  Uncharaterized protein of 382 aas
Example: UP of Pedobacter saltans [Bacteroidetes]
Protein: F0S8W1 - Uncharacterized protein - Pedobacter saltans (strain ATCC 51119 / DSM 12145 / JCM 21818 / LMG 10337 / NBRC 100064 / NCIMB 13643)

1.B.57.4.6  Uncharacterized protein of 388 aas
Example: UP of Prevotella melaninogenica [Bacteroidetes]
Protein: D9RR74 - Putative uncharacterized protein - Prevotella melaninogenica (strain ATCC 25845 / DSM 7089 / JCM 6325 / VPI 2381 / B282)